MNXR166107: reaction in the MetaNetX namespace

Reaction: H(+) (MNXM1) + nicotinamide (MNXM216) + ADP-alpha-D-ribose 1''-phosphate (MNXM5039) = NAD(+) (MNXM8) + phosphate (MNXM9)
Mass and charge balanced.
Compounds:
- H(+) (MNXM1; mnx:PROTON), H, charge 1, SMILES [H+]
- nicotinamide (MNXM216; chebi:17154), C6H6N2O, charge 0, SMILES NC(=O)C1=CC=CN=C1
- ADP-alpha-D-ribose 1''-phosphate (MNXM5039; chebi:58753), C15H20N5O17P3, charge -4, SMILES NC1=NC=NC2=C1N=CN2[C@@H]1O[C@H](COP(=O)([O-])OP(=O)([O-])OC[C@H]2O[C@H](OP(=O)([O-])[O-])[C@H](O)[C@@H]2O)[C@@H](O)[C@H]1O
- NAD(+) (MNXM8; chebi:57540), C21H26N7O14P2, charge -1, SMILES NC(=O)C1=CC=C[N+]([C@@H]2O[C@H](COP(=O)([O-])OP(=O)([O-])OC[C@H]3O[C@@H](N4C=NC5=C4N=CN=C5N)[C@H](O)[C@@H]3O)[C@@H](O)[C@H]2O)=C1
- phosphate (MNXM9; chebi:43474), HO4P, charge -2, SMILES [H]OP(=O)([O-])[O-]

The same reaction in each source database:
- Rhea 20788: phosphate + NAD(+) = ADP-alpha-D-ribose 1''-phosphate + nicotinamide + H(+)
